Kinetic measurements of one enzymatic reaction
Escherichia coli: 1-deoxy-D-xylulose-5-phosphate reductoisomerase (EC 1.1.1.267), dxr (P45568). Source: Mechanistic studies with 2-C-methyl-D-erythritol 4-phosphate synthase from Escherichia coli (PMID 15938625).
  - forward direction; rate law Stopped-flow; recombinant; pH 7.6, 37 °C; concentration(1,1-Difluoro-1-deoxy-D-xylulose 5-phosphate) 0 to 0.005 M, concentration(NADPH) 2e-05 M, Km(1,1-Difluoro-1-deoxy-D-xylulose 5-phosphate) 0.0021 ± 0.0003 M, concentration(unknown compound) 5e-05 M, kcat/Km(1,1-Difluoro-1-deoxy-D-xylulose 5-phosphate) 18.33 M^-1 s^-1, kcat 0.03667 ± 0.001667 s^-1

Reaction: H+ + NADPH + 1,1-Difluoro-1-deoxy-D-xylulose 5-phosphate <-> NADP+ + 2-C-Difluoromethyl-D-erythritol 4-phosphate (SABIO-RK)